Genome diversity and instability in human germ cells and preimplantation embryos
Genome diversity and instability in human germ cells and preimplantation embryos. Vallari Shukla, et al. Semin Cell Dev Biol. 2021 May;113:132-147. PMC8097364, F2

DNA damage repair pathways. (A) Fanconi Anemia pathway described from various studies in somatic cells and Xenopus extracts. Stalled replication forks activate ATR mediated checkpoint response, which recruits the FA core complex, which monoubiquitinates the FANCI/FANCD2 complex. The FANCI/D2 complex with SLX4 promotes the nucleolytic initiation, interstand unhooking and double strand break formation. DNA replication is resumed by translesion synthesis polymerases. The double strand break end initiates resection and repair via homologous recombination . (B) Homologous recombination-meiotic recombination is initiated by SPO11-induced double strand breaks. Invasion structures are based on findings in budding yeast (see text). ZMM-complex of meiosis-specific proteins that are conserved and promotes double Holliday junction formation and their biased resolution into crossovers , . Invasion structures are unwound/disassembled by BLM and SMC5/6 and can re-populate the meiotic recombination pathway (crossover or synthesis-dependent single strand annealing for noncrossovers-not shown). Invasion structures that are not disassembled can be resolved by structure-specific endonucleases, yielding both crossovers and noncrossovers . (C) The Base excision pathway is required by murine primordial germ cells and the pronucleus of embryos to undergo demethylation, which is essential for gametogenesis. TET enzymes oxidize 5mC to 5HmC, which is oxidized. TDP glycosylase removes the oxidized base creating a single strand break recognized by XRCC1 and PARP1 that facilitate DNA demethylation and chromatin remodeling. (D) Non-homologous end joining pathway (NHEJ) - Double strand break ends are recognized and processed by Ku70/80 heterodimer, DNA-PKCs and other enzymes. The ends are ligated by DNA ligase IV/XRCC4/XLF . (E) Microhomology mediated end joining pathway (MMEJ) uses short homologous sequences (shown in yellow) to align the broken ends. FEN1 mediates flap trimming and the ends are ligated by XRCC1/DNA Ligase III . End joining pathways are preferred double strand repair mechanisms in preimplantation embryos , , . List of abbreviations - BER-base excision repair; NHEJ-nonhomologous end joining; MMEJ-microhomology mediated end joining; HR-homologous recombination. (For interpretation of the references to color in this figure legend, the reader is referred to the web version of this article.)

Candidate Homo sapiens genes, from OCR of the figure and alias matching: ATR, FANCE, FANCA, FAAP100, FANCL, FANCM, BRCA2, BRCA1, BLM, SMC6, SSB
